UDP-D-xylose
KEGG compound C00190
Also called: UDP-xylose; UDP-alpha-D-xylose

Properties
* Formula: C14H22N2O16P2
* Exact mass: 536.0445
* Mol weight: 536.28

Reactions
* UDP-glucuronate <=> UDP-D-xylose + CO2 (R01384, EC 4.1.1.35)
* UTP + alpha-D-Xylose 1-phosphate <=> Diphosphate + UDP-D-xylose (R01471, EC 2.7.7.11, 2.7.7.64)
* UDP-D-xylose + Dolichyl phosphate <=> UDP + Dolichyl D-xylosyl phosphate (R01472, EC 2.4.2.32)
* UDP-L-arabinose <=> UDP-D-xylose (R01473, EC 5.1.3.5)
* UDP-D-xylose <=> Pentosan + UDP (R01474)
* UDP-D-xylose + Zeatin <=> UDP + O-beta-D-Xylosylzeatin (R02119, EC 2.4.2.40)
* UDP-D-xylose + Flavonol 3-O-D-glycoside <=> UDP + Flavonol 3-O-D-xylosylglycoside (R03268, EC 2.4.2.35)
* UDP-D-xylose + 1,4-beta-D-Xylan <=> UDP + 1,4-beta-D-Xylan (R03928, EC 2.4.2.24)
* Rutin + UDP-D-xylose <=> Quercetin 3-(2G-xylosylrutinoside) + UDP (R06811, EC 2.4.2.35)
* Isoquercitrin + UDP-D-xylose <=> Quercetin 3-O-[beta-D-xylosyl-(1->2)-beta-D-glucoside] + UDP (R06814, EC 2.4.2.35)
* UDP-D-xylose + 3-O-alpha-D-Mannopyranosyl-alpha-D-mannopyranose <=> UMP + 3-O-(6-O-alpha-D-Xylosylphospho-alpha-D-mannopyranosyl)-alpha-D-mannopyranose (R09642, EC 2.7.8.32)
* UDP-D-xylose + Anthocyanidin 3-O-beta-D-glucoside <=> UDP + Anthocyanidin 3-O-beta-D-sambubioside (R10256, EC 2.4.2.51)
* UDP-D-xylose + Cyanidin 3-O-galactoside <=> UDP + Cyanidin 3-O-(beta-D-xylosyl-(1->2)-beta-D-galactoside) (R10257, EC 2.4.2.50)
* Pelargonidin 3-O-glucoside + UDP-D-xylose <=> Pelargonidin 3-O-beta-D-sambubioside + UDP (R10290, EC 2.4.2.51)
* Cyanidin 3-O-glucoside + UDP-D-xylose <=> Cyanidin 3-O-beta-D-sambubioside + UDP (R10291, EC 2.4.2.51)
* Delphinidin 3-O-glucoside + UDP-D-xylose <=> Delphinidin 3-O-beta-D-sambubioside + UDP (R10292, EC 2.4.2.51)
* UDP-D-xylose + Kaempferol <=> UDP + Kaempferol 3-O-beta-D-xyloside (R10609, EC 2.4.2.56)
* UDP-D-xylose + Paromamine <=> UDP + Gentamicin A2 (R11289, EC 2.4.2.-)
* Quillaic acid 3-O-beta-D-galactosyl-1,2-beta-D-glucuronide + UDP-D-xylose <=> Quillaic acid 3-O-beta-D-xylosyl-1,3-(beta-D-galactosyl-1,2)-beta-D-glucuronide + UDP (R13153, EC 2.4.2.-)
* Quillaic acid 3-O-beta-D-xylosyl-1,3-(beta-D-galactosyl-1,2)-beta-D-glucuronide-28-O-alpha-L-rhamnosyl-1,2-beta-D-fucoside + UDP-D-xylose <=> Quillaic acid 3-O-beta-D-xylosyl-1,3-(beta-D-galactosyl-1,2)-beta-D-glucuronide-28-O-beta-D-xylosyl-1,4-alpha-L-rhamnosyl-1,2-beta-D-fucoside + UDP (R13159, EC 2.4.2.-)
* Quillaic acid 3-O-alpha-L-rhamnosyl-1,3-(beta-D-galactosyl-1,2)-beta-D-glucuronide-28-O-alpha-L-rhamnosyl-1,2-beta-D-fucoside + UDP-D-xylose <=> Quillaic acid 3-O-alpha-L-rhamnosyl-1,3-(beta-D-galactosyl-1,2)-beta-D-glucuronide-28-O-beta-D-xylosyl-1,4-alpha-L-rhamnosyl-1,2-beta-D-fucoside + UDP (R13160, EC 2.4.2.-)
* Quillaic acid 3-O-beta-D-xylosyl-1,3-(beta-D-galactosyl-1,2)-beta-D-glucuronide-28-O-beta-D-xylosyl-1,4-alpha-L-rhamnosyl-1,2-beta-D-fucoside + UDP-D-xylose <=> Quillaic acid 3-O-beta-D-xylosyl-1,3-(beta-D-galactosyl-1,2)-beta-D-glucuronide-28-O-beta-D-xylosyl-1,3-beta-D-xylosyl-1,4-alpha-L-rhamnosyl-1,2-beta-D-fucoside + UDP (R13161, EC 2.4.2.-)
* Quillaic acid 3-O-alpha-L-rhamnosyl-1,3-(beta-D-galactosyl-1,2)-beta-D-glucuronide-28-O-beta-D-xylosyl-1,4-alpha-L-rhamnosyl-1,2-beta-D-fucoside + UDP-D-xylose <=> Quillaic acid 3-O-alpha-L-rhamnosyl-1,3-(beta-D-galactosyl-1,2)-beta-D-glucuronide-28-O-beta-D-xylosyl-1,3-beta-D-xylosyl-1,4-alpha-L-rhamnosyl-1,2-beta-D-fucoside + UDP (R13164, EC 2.4.2.-)

Pathways
* Amino sugar and nucleotide sugar metabolism (map00520)
* Zeatin biosynthesis (map00908)
* Metabolic pathways (map01100)
* Biosynthesis of nucleotide sugars (map01250)

Modules
* UDP-Xyl/L-Ara biosynthesis, UDP-Glc => UDP-Xyl => UDP-L-Ala (M00997)

Classification
* Nucleotide sugars [br08020.html] > Monosaccharides vs nucleotides

Comment
* Same as: G10613

Cross-references
* CAS: 3616-06-6
* PubChem: 3490
* PDB-CCD: UDX[PDBj]
